Relations of Homo sapiens RNF150 in Comparative Toxicogenomics Database, through Pathway Commons
Gene-to-gene relations here were derived automatically, often by joining two papers through a shared chemical. They need not mean that one gene acts on the other.

RNF150 has its expression controlled by INS [PMID 28628672]; NOG [PMID 27188386].
RNF150 is affected by 17beta-estradiol [PMID 20660070, 31614463]; 2-methylcholine [PMID 21179406]; 3-isobutyl-1-methyl-7H-xanthine [PMID 28628672]; CGP 52608 [PMID 28238834]; Licochalcone B [PMID 33647349]; N(alpha)-methyl-L-tryptophan [PMID 31054353]; N-Nitrosopyrrolidine [PMID 32234424]; acrylamide [PMID 32763439]; all-trans-retinoic acid [PMID 21934132]; arsenite(3-) [PMID 23974009]; belinostat [PMID 26272509, 27188386]; benzo[a]pyrene [PMID 27901495]; bisphenol A [PMID 27685785, 28505145, 31601247]; carbamazepine [PMID 25979313]; cisplatin [PMID 27392435]; dexamethasone [PMID 28628672]; dorsomorphin [PMID 27188386]; entinostat [PMID 26272509, 27188386]; hydrogen peroxide [PMID 21179406]; indometacin [PMID 28628672]; leflunomide [PMID 28988120]; methylmercury chloride [PMID 28001369]; nickel atom [PMID 24768652, 25583101]; panobinostat [PMID 26272509, 27188386]; progesterone [PMID 20660070].
RNF150 is affected by propanal [PMID 26079696]; silicon dioxide [PMID 23806026, 25895662]; sulforaphane [PMID 31838189]; temozolomide [PMID 31758290]; trichostatin A [PMID 24935251]; urethane [PMID 28818685]; valproic acid [PMID 23179753, 24935251, 26272509, 27188386].
RNF150 is in a complex with RORA.